Involvement of cerebrovascular abnormalities in the pathogenesis and progression of Alzheimer’s disease: an adrenergic approach
Involvement of cerebrovascular abnormalities in the pathogenesis and progression of Alzheimer’s disease: an adrenergic approach. Song Li, et al. Aging (Albany NY). 2021 Sep 15;13(17):21791-21806. PMC8457611, F2

α1AR-mediated downstream signaling pathway involved in Aβ-induced cerebrovascular abnormalities.
